Pathway figure: Drugging the gut microbial TMAO pathway for the treatment of prevention of cardiometabolic disease
Paper: Targeting of microbe-derived metabolites to improve human health: The next frontier for drug discovery. J. Mark Brown, et al. J Biol Chem. 2017 May 26;292(21):8560-8568. PMC5448085, Figure 2
Automatic matches of the figure's words to Homo sapiens gene names (unchecked): PC, LARGE1, CUX1, CUTC

Caption: Drugging the gut microbial TMAO pathway for the treatment of prevention of cardiometabolic disease. Dietary consumption of choline, phosphatidylcholine (PC), carnitine, γ-butyrobetaine, and likely other methylamine-containing source nutrient gut microbes provides substrate for gut bacterial production of TMA through the collective actions of several TMA lyase enzymes. Bacteria expressing the YeaW/X enzyme complex can sequentially convert l-carnitine to γ-butyrobetaine and then γ-butyrobetaine to TMA. TMA can be generated from another l-carnitine TMA lyase enzyme complex known as CntA/B. Choline and phosphatidylcholine can be used by the CutC/D enzyme complex to generate a substantial pool of TMA. Once generated from these distinct sources, TMA enters the portal circulation where it is ultimately delivered to the host liver. The host flavin-containing monooxygenase (FMO) family of enzymes, especially FMO3, can then convert TMA to TMAO. TMAO can then promote atherosclerosis, thrombosis, heart failure, kidney disease, and insulin resistance via tissue- or cell type-specific reprogramming. Inhibition and choline and l-carnitine TMA lyase activity by DMB can blunt atherosclerosis progression in mice. The TMAO pathway represents one of the first pathways where small molecule inhibitors targeting microbial enzymes can benefit host disease.
